Cilium organization enabled by tedc1 Drer
GO-CAM causal activity model. Organism: Danio rerio.

Activities:
1. activity of tedc1 [PMID 39979680]
   is causally upstream of or within cilium organization [PMID 39979680]

Gene products: tedc1